EnvZ/OmrR Two-Component Signal Transduction System

Organism: Escherichia coli K-12 MG1655
Source: EcoCyc 27.1

Identifier: PWY0-1500
Synonyms: Osmoregulatory Two Component Signal Transduction System; EnvZ OmpR system
Pathway class: Signal transduction pathways
Evidence: experimental
References: PMID 18761686, 15522865, 8413182, 34813946, 2668953

Summary:
The canonical EnvZ/OmpR two-component system depicted here, comprises the membrane associated sensor kinase EnvZ and the cytoplasmic transcription factor OmpR. In E. coli the EnvZ/OmpR system is best defined by its differential regulation of the outer membrane diffusion pores OmpF and OmpC in response to changes in medium osmolality (reviewed in [PMID 1700256]). EnvZ and OmpR are implicated in an acid stress response (in both E. coli and Salmonella typhimurium) whereby OmpR acts in an EnvZ-dependent, phosphorylation independent manner to bring about cytoplasmic acidication; E. coli maintains an acidic cytoplasm in response to both acidic and osmotic stress [PMID 29138484, 30524381]. The EnvZ/OmpR system is important for colonization in the mammalian intestine [PMID 37014216, 22392928, 18193944].

The EnvZ/OmpR system responds to diverse osmolytes such as sucrose and NaCl; increasing medium osmolality enhances ATP dependent autophosphorylation of EnvZ and subsequent phosphotransfer to OmpR [PMID 2668953, 2558046, 2656684]. Phosphorylation of OmpR modulates its affinity for the ompF and ompC promoters resulting in differential regulation of the porins [PMID 2407554, 16618701]. EnvZ has both kinase and phosphoOmpR phosphatase activity; the physiological relevance of the phosphatase activity is not clear (see [PMID 20223700] and references within). 

Although best characterized for its direct regulation of OmpF and OmpC, the system also regulates expression of the small RNAs, OmrA and OmrB which in turn regulate the protein composition of the outer membrane [PMID 16359331]. ΔompR-envZ cells grow poorly and display significant alterations in the transcripts of more than 100 genes [PMID 12366850].

The inner membrane protein MzrA functions as a modulator of the EnvZ/OmpR system; MzrA interacts physically with EnvZ and this interaction modulates the output of the EnvZ/OmpR system; MzrA connects the EnvZ/OmpR system to the CpxAR and σE stress response systems [PMID 19432797, 20889743].

Steps:
1. DNA-binding transcriptional dual regulator OmpR-phosphorylated + H2O => DNA-binding transcriptional dual regulator OmpR + phosphate + H+ (EC 3.1.3; RXN0-7348; location: cytosol)
   enzyme: protein-phosphoaspartate phosphatase, encoded by envZ (b3404); evidence: experimental, PMID 2558046
2. sensor histidine kinase EnvZ [inner membrane (sensu Gram-negative Bacteria)] + ATP [cytosol] => ADP [cytosol] + EnvZ-N-phospho-L-histidine [inner membrane (sensu Gram-negative Bacteria)] (EC 2.7.13.3; ENVZ-RXN)
   no enzyme is linked to this step in the database
3. EnvZ-N-phospho-L-histidine [inner membrane (sensu Gram-negative Bacteria)] + DNA-binding transcriptional dual regulator OmpR [cytosol] => sensor histidine kinase EnvZ [inner membrane (sensu Gram-negative Bacteria)] + DNA-binding transcriptional dual regulator OmpR-phosphorylated [cytosol] (EC 2.7.99; RXN0-6503)
   no enzyme is linked to this step in the database

Genes (2): envZ, ompR
